MNXR106082: Resistance-Nodulation-Cell Division (RND)

Reaction: hydrogencarbonate (MNXM1094693) [side 1] + 2,4-dinitrophenyl-S-glutathione (MNXM1101886) [side 1] + glycolithocholate 3-sulfate (MNXM1371797) [side 2] = hydrogencarbonate (MNXM1094693) [side 2] + 2,4-dinitrophenyl-S-glutathione (MNXM1101886) [side 2] + glycolithocholate 3-sulfate (MNXM1371797) [side 1]
Mass and charge balanced. Transport between compartments.
EC numbers: 2.A.60.1.14

The same reaction in each source database:
- BiGG r2185 (Resistance-Nodulation-Cell Division (RND)): Bicarbonate [extracellular] + Sulfoglycolithocholate(2-) [cytosol] + S-glutathionyl-2-4-dinitrobenzene [extracellular] = Bicarbonate [cytosol] + Sulfoglycolithocholate(2-) [extracellular] + S-glutathionyl-2-4-dinitrobenzene [cytosol]
- VMH r2185: Bicarbonate [cytosol] + 1-(S-Glutathionyl)-2,4-Dinitrobenzene [cytosol] + sulfoglycolithocholate(2-) [extracellular] => Bicarbonate [extracellular] + 1-(S-Glutathionyl)-2,4-Dinitrobenzene [extracellular] + sulfoglycolithocholate(2-) [cytosol]
